A KEGG ortholog group

Pathways:
  Mitophagy - animal (map04137)

Diseases:
  Mandibuloacral dysplasia (H00665)

Functional classification:
  KEGG Orthology (KO) > Brite Hierarchies > Protein families: genetic information processing > Mitochondrial biogenesis
  Mitochondrial biogenesis > Mitochondrial protein import machinery > Outer membrane > Other outer membrane factor

Name of this ortholog: metaxin
KEGG ortholog K17776
Symbol: MTX

Genes in model organisms:
  Homo sapiens (human): MTX2, MTX3, MTX1
  Mus musculus (house mouse): Mtx1, Mtx3, Mtx2
  Drosophila melanogaster (fruit fly): CG5662, CG8004, CG9393
  Caenorhabditis elegans (nematode): mtx-1, mtx-2
  Arabidopsis thaliana (thale cress): AT2G19080
  Rattus norvegicus (rat): Mtx2, Mtx1, Mtx3
  Danio rerio (zebrafish): mtx1b, mtx2, mtx3, mtx1a
  Schizosaccharomyces pombe (fission yeast): mtx2
  Oryza sativa japonica (Japanese rice): 4340255

References:
  Abdul KM et al. Functional analysis of human metaxin in mitochondrial protein import in cultured cells and its relationship with the Tom complex. Biochem Biophys Res Commun 276:1028-34 (2000) doi:10.1006/bbrc.2000.3589
  Armstrong LC et al. Metaxin 1 interacts with metaxin 2, a novel related protein associated with the mammalian mitochondrial outer membrane.
